# YiaJ regulon

Organism: Serratia proteamaculans 568
Source: RegPrecise 3
Regulator type: Transcription factor
Regulation mode: repressor
Size: 8 genes in 2 operons
Method: comparative genomics reconstruction; positions are relative to the first gene's start codon

Regulated operons:
Operon yiaK-yiaL-sgbT-lyxK-sgbH-sgbU-sgbE
  Site: ATTTGAAATGCAATTCCGCAT at -74 (score 6.1)
  yiaK (Spro_3933): 2,3-diketo-L-gulonate dehydrogenase, NADH-dependent
  yiaL (Spro_3934): hypothetical protein
  sgbT (Spro_3935): predicted 3-dehydro-L-gulonate MFS transporter
  lyxK (Spro_3936): L-xylulose kinase
  sgbH (Spro_3937): 3-keto-L-gulonate 6-phosphate decarboxylase
  sgbU (Spro_3938): putative 3-hexulose-6-phosphate isomerase
  sgbE (Spro_3939): L-ribulose-5-phosphate 4-epimerase
Operon yiaJ
  Site: ATGCGAAATTCAATTTCAAAA at -287 (score 6.1)
  yiaJ (Spro_3928): transcriptional regulator of L-lyxose catabolism, IclR family

Biological process: L-lyxose utilization
Effector: Ascorbate-6-phosphate
Regulator family: IclR
Regulator locus tag: Spro_3928
Regulog: YiaJ - Enterobacteriales
